Reaction catalysed:
- an L-polyhomomethionine + 2 reduced [NADPH--hemoprotein reductase] + 2 O2 = an (E)-omega-(methylsulfanyl)-alkanal oxime + 2 oxidized [NADPH--hemoprotein reductase] + CO2 + 3 H2O + 2 H(+)
Rhea reactions: L-dihomomethionine + 2 reduced [NADPH--hemoprotein reductase] + 2 O2 = (E)-5-(methylsulfanyl)pentanal oxime + 2 oxidized [NADPH--hemoprotein reductase] + CO2 + 3 H2O + 2 H(+) (RHEA:32719); L-trihomomethionine + 2 reduced [NADPH--hemoprotein reductase] + 2 O2 = (E)-6-(methylsulfanyl)hexanal oxime + 2 oxidized [NADPH--hemoprotein reductase] + CO2 + 3 H2O + 2 H(+) (RHEA:32723); L-tetrahomomethionine + 2 reduced [NADPH--hemoprotein reductase] + 2 O2 = (E)-7-(methylsulfanyl)heptanal oxime + 2 oxidized [NADPH--hemoprotein reductase] + CO2 + 3 H2O + 2 H(+) (RHEA:33243); L-pentahomomethionine + 2 reduced [NADPH--hemoprotein reductase] + 2 O2 = (E)-8-(methylsulfanyl)octanal oxime + 2 oxidized [NADPH--hemoprotein reductase] + CO2 + 3 H2O + 2 H(+) (RHEA:33291); L-hexahomomethionine + 2 reduced [NADPH--hemoprotein reductase] + 2 O2 = (E)-9-(methylsulfanyl)nonanal oxime + 2 oxidized [NADPH--hemoprotein reductase] + CO2 + 3 H2O + 2 H(+) (RHEA:33295); an L-polyhomomethionine + 2 reduced [NADPH--hemoprotein reductase] + 2 O2 = an (E)-omega-(methylsulfanyl)-alkanal oxime + 2 oxidized [NADPH--hemoprotein reductase] + CO2 + 3 H2O + 2 H(+) (RHEA:51972)
Cofactors recorded on its proteins: heme (2)

Swiss-Prot proteins (2 in 1 organisms):
- Arabidopsis thaliana (Mouse-ear cress): CYP79F1 (Q949U1), CYP79F2 (Q9FUY7)

This is EC 1.14.14.42, homomethionine N-monooxygenase.
Other names: CYP79F1
Class: Oxidoreductases (EC 1.-.-.-) > Acting on paired donors, with incorporation or reduction of molecular oxygen. The oxygen incorporated need not be derived from O2 (EC 1.14.-.-) > With reduced flavin or flavoprotein as one donor, and incorporation of one atom of oxygen (EC 1.14.14.-)
Comments:
- Involved in methionine-derived aliphatic glucosinolates biosynthesis.
- It catalyzes two successive N-hydroxylations, which are followed by dehydration and decarboxylation.
- CYP79F1 from Arabidopsis thaliana can metabolize homo-, di-, tri-, tetra-, penta-, and hexahomomethionine to their corresponding aldoximes, while CYP79F2 from the same plant can only metabolize penta- and hexahomomethionine.
- Formerly EC 1.14.13.n5.
